HMX3 (H6 family homeobox 3)
Homo sapiens, CollecTRI

Content: signed transcription factor to target gene interactions collected from curated and text-mined resources

Activated targets (2):
- HMX2 (H6 family homeobox 2): GEREDB; PMID 9435283
- HMX1 (H6 family homeobox 1): GEREDB; PMID 9435283
